S-adenosyl-L-methionine biosynthesis in Solanum palustre (Non-tuber-performing potato) (Solanum brevidens)

Class: Amino-acid biosynthesis

Sub-pathway: S-adenosyl-L-methionine from L-methionine
Step 1 of 1: S-adenosylmethionine synthase, gene SAMS, UniProt Q6GV10, EC 2.5.1.6
  L-methionine + ATP + H2O = S-adenosyl-L-methionine + phosphate + diphosphate [RHEA:21080]
  Cofactors: Mn(2+), Mg(2+), Co(2+), K(+)
  Location: Cytoplasm
  Evidence for the pathway: by similarity
